Curated chemical-gene interactions, Comparative Toxicogenomics Database
Organism: Mus musculus

The compound analog results in increased expression of mRNA:
- Cxcl1, Cxcl2, Havcr1, Il1b, Il6, Mir103-2, Mir1249, Mir125b-1, Mir132, Mir147, Mir154, Mir155, Mir193b, Mir200c, Mir205, Mir223, Mir27a, Mir29b-1, Mir31, Mir3107, Mir329, Mir376a, Mir409, Mir434, Mir485, Mir486, Mir496a, Mir6539, Mir690, Mir7b, Mir92-1, Mlkl, Ripk1, Ripk3 (PMID 29860048)

The compound results in increased expression of mRNA:
- Baat, Cbr3, Gsta4, Mir10a, Mir1943, Rasal1, Tnn, Ugt1a10, Wnt4 (PMID 33187795)
- Il18, Nfe2l2, Ppargc1a, Sirt3 (PMID 33913518)
- Hmox1 (PMID 31712104)
- Myf5 (PMID 33171136)

The compound results in decreased expression of mRNA:
- Ces1g, Cyp4a12a, Fabp4, Hmgcs2, Prkar2b, Slc22a19, Slc22a7, Slco1a1, Star, Thrsp (PMID 33187795)
- Myod1, Myog (PMID 33171136)

The compound analog results in decreased expression of mRNA:
- Mir193a, Mir3058, Mir3073b, Mir374c, Mir653 (PMID 29860048)

The compound results in increased expression of protein:
- Gpt, Havcr1 (PMID 33187795)
- Nlrp3, Sqstm1 (PMID 38373586)

The compound results in decreased expression of protein:
- Mtor, Rps6kb1 (PMID 33171136)
- PARK, Pink1 (PMID 38373586)

The compound results in increased cleavage of protein:
- Casp1, Gsdmd (PMID 38373586)

The compound analog results in increased expression of protein:
- Ripk1, Ripk3 (PMID 29860048)

The compound results in increased secretion of protein:
- Ldha (PMID 38373586)

The compound results in increased oxidation of protein:
- Park7 (PMID 31712104)

Interactions in context:
- [the compound co-treated with glycidol] results in decreased expression of ACSM3 mRNA (PMID 33187795)
- ginsenoside Rb1 inhibits the reaction [the compound results in increased cleavage of CASP1 protein] (PMID 38373586)
- [the compound co-treated with glycidol] results in increased expression of CLU mRNA (PMID 33187795)
- [the compound co-treated with glycidol] results in decreased expression of COL27A1 mRNA (PMID 33187795)
- [the compound co-treated with glycidol] results in increased expression of CRYAB mRNA (PMID 33187795)
- MLKL protein affects the reaction [the compound analog results in increased expression of CXCL1 mRNA] (PMID 29860048)
- RIPK3 protein affects the reaction [the compound analog results in increased expression of CXCL1 mRNA] (PMID 29860048)
- MLKL protein affects the reaction [the compound analog results in increased expression of CXCL2 mRNA] (PMID 29860048)
- RIPK3 protein affects the reaction [the compound analog results in increased expression of CXCL2 mRNA] (PMID 29860048)
- [the compound co-treated with glycidol] results in decreased expression of CYP4B1 mRNA (PMID 33187795)
- [the compound co-treated with glycidol] results in increased expression of DEPP1 mRNA (PMID 33187795)
- [the compound co-treated with glycidol] results in decreased expression of DNASE1 mRNA (PMID 33187795)
- [the compound co-treated with glycidol] results in decreased expression of EGF mRNA (PMID 33187795)
- [the compound co-treated with glycidol] results in decreased expression of GAMT mRNA (PMID 33187795)
- ginsenoside Rb1 inhibits the reaction [the compound results in increased cleavage of GSDMD protein] (PMID 38373586)
- [the compound co-treated with glycidol] results in increased expression of GSTA4 mRNA (PMID 33187795)
- the compound promotes the reaction [glycidol results in increased expression of HAVCR1 protein] (PMID 33187795)
- glycidol promotes the reaction [the compound results in increased expression of HAVCR1 protein] (PMID 33187795)
- [the compound co-treated with glycidol] results in increased expression of IGFBP1 mRNA (PMID 33187795)
- the compound results in increased expression of and results in increased secretion of IL18 protein (PMID 38373586)
- ginsenoside Rb1 inhibits the reaction [the compound results in increased expression of and results in increased secretion of IL18 protein] (PMID 38373586)
- the compound results in increased expression of and results in increased secretion of IL1B protein (PMID 38373586)
- ginsenoside Rb1 inhibits the reaction [the compound results in increased expression of and results in increased secretion of IL1B protein] (PMID 38373586)
- MLKL protein affects the reaction [the compound analog results in increased expression of IL1B mRNA] (PMID 29860048)
- RIPK3 protein affects the reaction [the compound analog results in increased expression of IL1B mRNA] (PMID 29860048)
- MLKL protein affects the reaction [the compound analog results in increased expression of IL6 mRNA] (PMID 29860048)
- RIPK3 protein affects the reaction [the compound analog results in increased expression of IL6 mRNA] (PMID 29860048)
- [the compound co-treated with glycidol] results in decreased expression of KAP mRNA (PMID 33187795)
- [the compound co-treated with glycidol] results in increased expression of LCN2 mRNA (PMID 33187795)
- Chloroquine inhibits the reaction [ginsenoside Rb1 inhibits the reaction [the compound results in increased secretion of LDHA protein]] (PMID 38373586)
- ginsenoside Rb1 inhibits the reaction [the compound results in increased secretion of LDHA protein] (PMID 38373586)
- the compound results in increased lipidation of and results in increased localization of MAP1LC3B protein (PMID 38373586)
- ginsenoside Rb1 promotes the reaction [the compound results in increased lipidation of and results in increased localization of MAP1LC3B protein] (PMID 38373586)
- [the compound co-treated with glycidol] results in decreased expression of MEP1B mRNA (PMID 33187795)
- [the compound co-treated with glycidol] results in increased expression of MGP mRNA (PMID 33187795)
- the compound analog results in increased expression of and results in increased phosphorylation of MLKL protein (PMID 29860048)
- MLKL protein affects the reaction [the compound analog results in increased expression of TNF mRNA] (PMID 29860048)
- [the compound co-treated with glycidol] results in decreased expression of NAPSA mRNA (PMID 33187795)
- ginsenoside Rb1 inhibits the reaction [the compound results in increased expression of NLRP3 protein] (PMID 38373586)
- ginsenoside Rb1 inhibits the reaction [the compound results in decreased expression of PARK protein] (PMID 38373586)
- ginsenoside Rb1 inhibits the reaction [the compound results in decreased expression of PINK1 protein] (PMID 38373586)
- RIPK3 protein affects the reaction [the compound analog results in increased expression of TNF mRNA] (PMID 29860048)
- [the compound co-treated with glycidol] results in increased expression of S100A6 mRNA (PMID 33187795)
- [the compound co-treated with glycidol] results in increased expression of SPP1 mRNA (PMID 33187795)
- the compound results in decreased expression of and affects the localization of TFEB protein (PMID 38373586)
- ginsenoside Rb1 inhibits the reaction [the compound results in decreased expression of and affects the localization of TFEB protein] (PMID 38373586)
- [the compound co-treated with glycidol] results in decreased expression of THRSP mRNA (PMID 33187795)
- [the compound co-treated with glycidol] results in increased expression of WFDC2 mRNA (PMID 33187795)

Effects on cell and tissue processes:
- the compound results in increased cell death, in Spermatogonia (PMID 33187795)
- the compound results in increased cell death, in Seminiferous Tubules (PMID 33187795)
- [glycidol co-treated with the compound] results in increased cell death, in Spermatogonia (PMID 33187795)
- [glycidol co-treated with the compound] results in increased cell death, in Seminiferous Tubules (PMID 33187795)
- the compound results in increased connective tissue replacement involved in inflammatory response wound healing, in Kidney (PMID 33187795)
- [glycidol co-treated with the compound] results in increased connective tissue replacement involved in inflammatory response wound healing, in Kidney (PMID 33187795)
- the compound analog affects creatinine metabolic process, in Serum (PMID 29860048)
- MLKL protein affects the reaction [the compound analog affects creatinine metabolic process], in Serum (PMID 29860048)
- necrostatin-1 inhibits the reaction [the compound analog affects creatinine metabolic process], in Serum (PMID 29860048)
- RIPK3 protein affects the reaction [the compound analog affects creatinine metabolic process], in Serum (PMID 29860048)
- the compound results in increased detection of oxidative stress, in Kidney (PMID 32474023)
- the compound results in increased detection of oxidative stress, in Testis (PMID 32474023)
- the compound results in increased detection of oxidative stress, in Cerebellum (PMID 32474023)
- the compound results in increased drinking behavior (PMID 33187795)
- [glycidol co-treated with the compound] results in increased drinking behavior (PMID 33187795)
- the compound results in decreased eating behavior (PMID 33187795)
- [glycidol co-treated with the compound] results in decreased eating behavior (PMID 33187795)
- the compound promotes the reaction [glycidol results in increased inflammatory response], in Kidney (PMID 33187795)
- the compound results in increased inflammatory response, in Lung (PMID 33187795)
- the compound results in increased inflammatory response, in Heart (PMID 33187795)
- the compound results in increased inflammatory response, in Kidney (PMID 33187795)
- [glycidol co-treated with the compound] results in increased inflammatory response, in Lung (PMID 33187795)
- [glycidol co-treated with the compound] results in increased inflammatory response, in Heart (PMID 33187795)
- glycidol promotes the reaction [the compound results in increased inflammatory response], in Kidney (PMID 33187795)
- the compound affects locomotion involved in locomotory behavior (PMID 33187795)
- [glycidol co-treated with the compound] results in increased locomotion involved in locomotory behavior (PMID 33187795)
- the compound results in decreased muscle cell differentiation, in Myocytes, Cardiac, Cell Line (PMID 33171136)
- [the compound results in decreased muscle cell differentiation] which results in decreased expression of MTOR protein, in Myocytes, Cardiac, Cell Line (PMID 33171136)
- [the compound results in decreased muscle cell differentiation] which results in decreased expression of MYOD mRNA, in Myocytes, Cardiac, Cell Line (PMID 33171136)
- [the compound results in decreased muscle cell differentiation] which results in decreased expression of MYOG mRNA, in Myocytes, Cardiac, Cell Line (PMID 33171136)
- [the compound results in decreased muscle cell differentiation] which results in decreased expression of RPS6KB1 protein, in Myocytes, Cardiac, Cell Line (PMID 33171136)
- [the compound results in decreased muscle cell differentiation] which results in increased expression of MYF5 mRNA, in Myocytes, Cardiac, Cell Line (PMID 33171136)
- the compound results in decreased myotube cell development, in Myocytes, Cardiac, Cell Line (PMID 33171136)
- the compound analog results in increased necroptotic process, in Kidney (PMID 29860048)
- the compound promotes the reaction [glycidol results in increased necrotic cell death], in Kidney (PMID 33187795)
- the compound results in increased necrotic cell death, in Kidney (PMID 33187795)
- glycidol promotes the reaction [the compound results in increased necrotic cell death], in Kidney (PMID 33187795)
- the compound results in increased negative regulation of mitochondrial DNA replication, in Kidney (PMID 33913518)
- the compound results in increased negative regulation of mitochondrial membrane potential, in Kidney, Mitochondria (PMID 38373586)
- ginsenoside Rb1 inhibits the reaction [the compound results in increased negative regulation of mitochondrial membrane potential], in Kidney, Mitochondria (PMID 38373586)
- [ginsenoside Rb1 promotes the reaction [the compound results in increased positive regulation of mitophagy]] which results in increased negative regulation of pyroptosis, in Kidney, Mitochondria (PMID 38373586)
- the compound results in increased pilomotor reflex, in Penis (PMID 33187795)
- [glycidol co-treated with the compound] results in increased pilomotor reflex, in Penis (PMID 33187795)
- the compound results in increased positive regulation of mitophagy, in Kidney, Mitochondria (PMID 38373586)
- Chloroquine inhibits the reaction [ginsenoside Rb1 promotes the reaction [the compound results in increased positive regulation of mitophagy]], in Kidney, Mitochondria (PMID 38373586)
- ginsenoside Rb1 promotes the reaction [the compound results in increased positive regulation of mitophagy], in Kidney, Mitochondria (PMID 38373586)
- the compound results in increased positive regulation of pyroptosis, in Kidney (PMID 38373586)
- Chloroquine inhibits the reaction [ginsenoside Rb1 inhibits the reaction [the compound results in increased positive regulation of pyroptosis]], in Kidney (PMID 38373586)
- ginsenoside Rb1 inhibits the reaction [the compound results in increased positive regulation of pyroptosis], in Kidney (PMID 38373586)
- the compound results in increased positive regulation of reactive oxygen species biosynthetic process, in Kidney, Mitochondria (PMID 38373586)
- Chloroquine inhibits the reaction [ginsenoside Rb1 inhibits the reaction [the compound results in increased positive regulation of reactive oxygen species biosynthetic process]], in Kidney, Mitochondria (PMID 38373586)
- ginsenoside Rb1 inhibits the reaction [the compound results in increased positive regulation of reactive oxygen species biosynthetic process], in Kidney, Mitochondria (PMID 38373586)
- the compound affects respiratory system process (PMID 33187795)
- [glycidol co-treated with the compound] results in increased respiratory system process (PMID 33187795)
- the compound results in decreased skeletal muscle cell differentiation, in Myocytes, Cardiac, Cell Line (PMID 33171136)
- [the compound results in decreased skeletal muscle cell differentiation] which results in decreased expression of MTOR protein, in Myocytes, Cardiac, Cell Line (PMID 33171136)
- [the compound results in decreased skeletal muscle cell differentiation] which results in decreased expression of MYOD mRNA, in Myocytes, Cardiac, Cell Line (PMID 33171136)
- [the compound results in decreased skeletal muscle cell differentiation] which results in decreased expression of MYOG mRNA, in Myocytes, Cardiac, Cell Line (PMID 33171136)
- [the compound results in decreased skeletal muscle cell differentiation] which results in decreased expression of RPS6KB1 protein, in Myocytes, Cardiac, Cell Line (PMID 33171136)
- [the compound results in decreased skeletal muscle cell differentiation] which results in increased expression of MYF5 mRNA, in Myocytes, Cardiac, Cell Line (PMID 33171136)
- the compound affects urate metabolic process, in Serum (PMID 33187795)
- the compound affects urate metabolic process, in Urine (PMID 33187795)
- [the compound affects urate metabolic process] which results in decreased abundance of Uric Acid, in Serum (PMID 33187795)
- [the compound affects urate metabolic process] which results in increased abundance of Uric Acid, in Urine (PMID 33187795)
- [the compound co-treated with glycidol] affects urate metabolic process, in Serum (PMID 33187795)
- [[the compound co-treated with glycidol] affects urate metabolic process] which results in increased abundance of Uric Acid, in Serum (PMID 33187795)

Compound: alpha-Chlorohydrin (MeSH D000517)
